# N-Acetyl-L-2-amino-6-oxopimelate <=> C20911
KEGG reaction R10884

Equation:
N-Acetyl-L-2-amino-6-oxopimelate <=> C20911

Compounds:
  N-Acetyl-L-2-amino-6-oxopimelate (C05539, C9H13NO6)
  C20911 (C20911, C10H13NO8)

Pathways:
  Monobactam biosynthesis (map00261)
  Biosynthesis of secondary metabolites (map01110)

Comment:
  proposed pathway
  unclear reaction
